Pathway figure: Recognition of Human Metapneumovirus (HMPV) by Pattern Recognition Receptors and Modulation of Interferon Response
Paper: Human metapneumovirus (hMPV): the virus who came with the common cold. Varun Pandey, et al. Infection. 2025 Aug 12;54(1). PMC12864362, F2
Candidate Homo sapiens genes, from OCR of the figure and alias matching: TLR4, MYD88, TLR3, TLR7, MAVS, IRAK4, TRAF3, IRAK2, IRAK1, TRAF6, IRF3, IRF7, IRF5

Caption: Recognition of Human Metapneumovirus (HMPV) by Pattern Recognition Receptors and Modulation of Interferon Response. HMPV is detected by various receptors, and its ability to modulate the interferon (IFN) response is influenced by viral proteins. Pattern recognition receptors in the lower respiratory tract, such as RIG-I and MDA-5, detect HMPV replication through two primary pathways. The first pathway relies on RIG-I-like receptors (RLRs), including RIG-I and MDA-5. These receptors initiate signaling through interactions with MAVS, resulting in the release of type I interferons (IFNs). Additionally, pro-inflammatory cytokines and type III IFNs are produced via the activation of IRF3 and NF-κB, respectively. RLRs are activated by viral replication products, such as cytosolic double-stranded RNAs (dsRNAs) and uncapped 5′-triphosphates found in genomic RNA [41, 115]. The second pathway involves Toll-like receptors (TLRs), specifically TLR3, TLR4, and TLR7, which recognize viral proteins. Activation of TLR3 (in most cells) and TLR7 triggers type I IFN secretion via the TIR domain-containing adaptor-inducing IFN-β (TRIF)/IRF3-dependent and MyD88/IRF7-dependent pathways, respectively [116]. However, the G protein of HMPV impairs TLR4 signaling. HMPV proteins play a significant role in the inhibition of viral recognition. The G and P proteins (in HMPV strain B1) prevent the detection of viral RNA by blocking the RIG-I- and MAVS-dependent signaling pathways. Additionally, the M2-2 and SH proteins are critical virulence factors that suppress signaling through both pathways [41]. The image was created using BioRender.com
